SF3A2
Organism: Homo sapiens
Identifier: Q15428
Protein name: Splicing factor 3A subunit 2

Regulation collected from pathway and interaction resources:
AR (Androgen receptor) regulates transcription of SF3A2 [HTRIdb; PMID 20610535]
Binding partners, no direction known: CDC5L [HINT, IntAct, SPIKE; PMID 20467437, 29360106, 29361316, 33243851, 35271311, 37165190, 17332742]; HSPA8 [IntAct, SPIKE; PMID 17332742]; HTATSF1 [BioGRID, HINT, HPRD, SPIKE; PMID 9710584, 35271311, 17332742]; PHF5A [IntAct, SPIKE; PMID 17332742]; PPIE [DIP, HINT; PMID 25599396, 29360106, 33243851]; PRPF8 [HINT, SPIKE; PMID 29361316, 35271311, 37165190, 17332742]; RBM17 [IntAct, SPIKE; PMID 17332742]; SF3A1 [HINT, HPRD, IntAct, Lit-BM-17, SPIKE; PMID 11533230, 29360106, 30315277, 30975767, 32494006, 33243851, 35271311, 36797247, 37165190, 38196034, 38658629, 38778104, 17332742, 22365833, 30021884, 12234937]; SF3A3 [HINT, SPIKE; PMID 29360106, 35271311, 17332742]; SF3B1 [HINT, SPIKE; PMID 29360106, 29361316, 30975767, 33243851, 34301950, 34822310, 35271311, 37165190, 38196034, 38778104, 17332742]; SF3B2 [HINT, SPIKE; PMID 29360106, 29361316, 30975767, 33243851, 34301950, 34822310, 35271311, 37165190, 38196034, 38778104, 17332742]; SF3B4 [HINT, SPIKE; PMID 30975767, 33243851, 35271311, 17332742]; SMURF2 [HPRD, SPIKE; PMID 15231748]; SNRPA1 [HINT, IntAct, SPIKE; PMID 33961781, 35271311, 17332742]; SNRPB [HINT, IntAct, SPIKE; PMID 33961781, 35271311, 17332742]; SNRPB2 [HINT, IntAct, SPIKE; PMID 33961781, 35271311, 17332742]; SNRPE [IntAct, SPIKE; PMID 17332742]; SNRPF [HINT, IntAct, SPIKE; PMID 33961781, 35271311, 17332742]; WBP4 [DOMINO, SPIKE; PMID 16055720]

Intercellular roles and location: intracellular